Slc51a (MGI:MGI:2146634)
GO-CAM causal activity model. Organism: Mus musculus.

Annotated activities:
- Slc51a acts causally upstream of or within obsolete organic substance transport [physical interaction: PMID 12719432]
- Slc51a has protein binding; input Slc51b [physical interaction: PMID 17650074]
- Slc51a has transmembrane transporter activity [physical interaction: PMID 12719432]
Other statements:
- Slc51a (located in plasma membrane) [sequence orthology: PMID 12719432]